Regulon: Trp_leader regulon
Species: Corynebacterium diphtheriae NCTC 13129
Database: RegPrecise 3
Biological process: Tryptophan biosynthesis
Regulator family: RF00513
Regulog: Trp_leader - Corynebacteriaceae
Regulator type: RNA regulatory element
Size: 7 genes in 2 operons
Method: comparative genomics reconstruction; positions are relative to the first gene's start codon

Regulated operons:
Operon trpB-trpA
  Element: AGTTCTGGTGGCGCG... at -140 (score 27.9)
  trpB (DIP2360): Tryptophan synthase beta chain (EC 4.2.1.20)
  trpA (DIP2361): Tryptophan synthase alpha chain (EC 4.2.1.20)
Operon trpB-trpE-trpG-trpD-trpC
  Element: ACTGGTGGTGGCGCG... at -174 (score 25.2)
  trpB (DIP2351): Tryptophan synthase beta chain (EC 4.2.1.20)
  trpE (DIP2352): Anthranilate synthase, aminase component (EC 4.1.3.27)
  trpG (DIP2353): Anthranilate synthase, amidotransferase component (EC 4.1.3.27)
  trpD (DIP2354): Anthranilate phosphoribosyltransferase (EC 2.4.2.18)
  trpC (DIP2355): Indole-3-glycerol phosphate synthase (EC 4.1.1.48) / Phosphoribosylanthranilate isomerase (EC 5.3.1.24)
